A KEGG ortholog group

## Reactions catalysed
  Lactose + H2O <=> alpha-D-Glucose + D-Galactose (R01678)
  Lactosylceramide + H2O <=> Glucosylceramide + D-Galactose (R03355)
  D-Galactosyl-N-acetyl-D-galactosaminyl-(N-acetylneuraminyl)-D-galactosyl-D-glucosylceramide + H2O <=> N-Acetyl-D-galactosaminyl-(N-acetylneuraminyl)-D-galactosyl-D-glucosylceramide + D-Galactose (R04633)
  GA1 + H2O <=> GA2 + D-Galactose (R05112)
  Asialo-GM1 + H2O <=> GA2 + D-Galactose (R05994)
  GM1 + H2O <=> GM2 + D-Galactose (R06010)
  G01977 + H2O <=> G13073 + D-Galactose (R07807)

## Pathways
  Galactose metabolism (map00052)
  Other glycan degradation (map00511)
  Glycosaminoglycan degradation (map00531)
  Sphingolipid metabolism (map00600)
  Glycosphingolipid biosynthesis - ganglio series (map00604)
  Metabolic pathways (map01100)
  Lysosome (map04142)

## Modules
  Keratan sulfate degradation (M00079)

## Diseases
  Mucopolysaccharidosis type IV (H00123)
  GM1 gangliosidosis (H00281)
  Mucopolysaccharidosis (H00421)
  Sphingolipidosis (H00423)
  Gangliosidosis (H00426)

## Functional classification
  KEGG Orthology (KO) > Brite Hierarchies > Protein families: signaling and cellular processes > Exosome
  Enzymes > 3. Hydrolases > 3.2  Glycosylases > 3.2.1  Glycosidases, i.e. enzymes that hydrolyse O- and S-glycosyl compounds > 3.2.1.23  this ortholog
  Exosome > Exosomal proteins > Exosomal proteins of other body fluids (saliva and urine)

This ortholog is beta-galactosidase.
KEGG ortholog K12309
Symbol: GLB1, ELNR1
EC: 3.2.1.23

## Genes in model organisms
  Homo sapiens (human): GLB1
  Mus musculus (house mouse): Glb1
  Drosophila melanogaster (fruit fly): Ect3, Gal
  Caenorhabditis elegans (nematode): bgal-1
  Arabidopsis thaliana (thale cress): BGAL17, BGAL2
  Rattus norvegicus (rat): Glb1
  Danio rerio (zebrafish): glb1
  Oryza sativa japonica (Japanese rice): OsJ_19375

## Cross-references
  GO: 0004565
  CAZy: GH35

## References
  Ohto U et al. Crystal structure of human beta-galactosidase: structural basis of Gm1 gangliosidosis and morquio B diseases. J Biol Chem 287:1801-12 (2012) doi:10.1074/jbc.M111.293795
  Hinek A. Biological roles of the non-integrin elastin/laminin receptor. Biol Chem 377:471-80 (1996) PMID:8922281
